Possible Homo sapiens genes, matched automatically to the figure's text: CTNNB1, ELAVL1, RPTOR, MTOR

Caption: HSF1 was activated through S326 phosphorylation by mTOR. Activated HSF1 then led to increased HuR expression, which in turn promoted the translation of CTNNB1 mRNA into β-catenin. A concerted mTOR> HSF1> HuR> pathway appeared to be upstream of β-catenin expression in normal and malignant mammary derived cells.
Paper: HSF1 REGULATION OF β-CATENIN IN MAMMARY CANCER CELLS THROUGH CONTROL OF HUR / ELAVL1 EXPRESSION. Shiuh-Dih Chou, et al. Oncogene. 2015 Apr 23;34(17):2178-2188. PMC4275421, F7
Pathway figure: HSF1 REGULATION OF Beta-CATENIN IN MAMMARY CANCER CELLS THROUGH CONTROL OF HUR / ELAVL1 EXPRESSION
